Target gene prediction and pathway analysis
Extracellular vesicles shuttle protective messages against heat stress in bovine granulosa cells. Samuel Gebremedhn, et al. Sci Rep. 2020;10:15824. PMC7519046, F8

Target gene prediction and pathway analysis. Interactive networks between signaling pathways enriched by the predicted target genes miRNAs significantly upregulated (A) and down-regulated (B) in granulosa cells exposed to HS.
